SNORD114-26 (Homo sapiens): relations recorded in Comparative Toxicogenomics Database

SNORD114-26 is affected by DDT [PMID 25014179]; benzo[a]pyrene [PMID 27901495]; methylisothiazolinone [PMID 31629900].